RHEA:50728: (Z)-(4-hydroxyphenyl)acetaldehyde oxime = 4-hydroxyphenylacetonitrile + H2O

Left side:
- (Z)-(4-hydroxyphenyl)acetaldehyde oxime: CHEBI:15667; formula C8H9NO2, charge 0; SMILES O/N=C\Cc1ccc(O)cc1
Right side:
- 4-hydroxyphenylacetonitrile [(4-hydroxyphenyl)acetonitrile]: CHEBI:16667; formula C8H7NO, charge 0; SMILES N#CCc1ccc(O)cc1
- H2O [water]: CHEBI:15377; formula H2O, charge 0; SMILES O
Reaction SMILES (left to right): [H]/C(CC1=CC=C(O)C=C1)=N/O>>N#CCC1=CC=C(O)C=C1.[H]O[H]
Status: approved, chemically balanced.
Cross-references: MetaCyc RXN-12240; KEGG R04306
Comment: RHEA:50728 part of RHEA:18401

Enzymes curated in Swiss-Prot (1 proteins, 1 organisms):
- Sorghum bicolor (Sorghum) (Sorghum vulgare): CYP71E1, 4-hydroxyphenylacetaldehyde oxime monooxygenase (O48958; physiological direction left-to-right; curator inference; PMID:26361733)

Literature: PMID:15665094, PMID:12114576, PMID:26361733
